Organism: Homo sapiens
Source: miRTarBase
Content: experimentally tested microRNA to target interactions; genes are those of the organism named

Weak evidence from HITS-CLIP, PMID 19536157 (6):
AJAP1 SRCIN1 TAOK1 ATF7IP ZNF101 TBC1D10B

Weak evidence from HITS-CLIP, PMID 21572407 (1):
SDK2

Weak evidence from HITS-CLIP, PMID 23313552 (10):
- COX6A1P2 (COX6A1 pseudogene 2)
- SOD2 (superoxide dismutase 2)
- SGSM2 (small G protein signaling modulator 2)
- GPR137C (G protein-coupled receptor 137C)
- ATP6AP1 (ATPase H+ transporting accessory protein 1)
- USP9Y (ubiquitin specific peptidase 9 Y-linked)
- MIER3 (MIER family member 3)
- STK38 (serine/threonine kinase 38)
- CAPZB (capping actin protein of muscle Z-line subunit beta)
- COX6A1 (cytochrome c oxidase subunit 6A1)

Weak evidence from HITS-CLIP, PMID 23824327 (18):
- AQR (aquarius intron-binding spliceosomal factor)
- SAMD9L (sterile alpha motif domain containing 9 like)
- MRO (maestro)
- RBBP4 (RB binding protein 4, chromatin remodeling factor)
- MORN4 (MORN repeat containing 4)
- DNAJC10 (DnaJ heat shock protein family (Hsp40) member C10)
- CCNF (cyclin F)
- RNF152 (ring finger protein 152)
- FOSL2 (FOS like 2, AP-1 transcription factor subunit)
- ZNF264 (zinc finger protein 264)
- TOR1AIP2 (torsin 1A interacting protein 2)
- ZSCAN29 (zinc finger and SCAN domain containing 29)
- SCUBE3 (signal peptide, CUB domain and EGF like domain containing 3)
- PCNP (PEST proteolytic signal containing nuclear protein)
- H2BC15 (H2B clustered histone 15)
- NHLRC2 (NHL repeat containing 2)
- AR (androgen receptor)
- QRSL1 (glutaminyl-tRNA amidotransferase subunit QRSL1)

Weak evidence from HITS-CLIP, PMID 24906430 (1):
BTBD9

Weak evidence from HITS-CLIP, PMID 27418678 (6):
- ABCB7 (ATP binding cassette subfamily B member 7)
- LNPEP (leucyl and cystinyl aminopeptidase)
- NKAIN1 (sodium/potassium transporting ATPase interacting 1)
- SOX6 (SRY-box transcription factor 6)
- YY1 (YY1 transcription factor)
- ZNF774 (zinc finger protein 774)

Weak evidence from HITS-CLIP, PMID 28735896 (1):
FURIN

Weak evidence from PAR-CLIP, PMID 20371350 (14):
CPNE2 EIF5AL1 EPM2AIP1 FMNL3 GOSR1 KRT80 LPCAT3 PPFIA4 RUNX3 SAMD14 TMEM109 TRIB1 TRIM29 ZNF277

Weak evidence from PAR-CLIP, PMID 21572407 (9):
BTF3L4, C19orf47, DDX3Y, HYCC1, LETM1, SPTLC2, TRIM4, TXLNG, ZKSCAN8

Weak evidence from PAR-CLIP, PMID 22012620 (9):
ANTXR2, BUB1, COA5, CRIPTO3, FANCC, MRPL17, SRD5A1, TFAM, TMPRSS12

Weak evidence from PAR-CLIP, PMID 22100165 (5):
CDH6, RAB6B, RGS6, KLF7, DLAT

Weak evidence from PAR-CLIP, PMID 22291592 (2):
ADAMTS14, CHRNB2

Weak evidence from PAR-CLIP, PMID 23446348 (15):
ADAMTS4, CCNB1IP1, CDC14B, FAM168A, FTO, GHITM, GLUL, KIF6, MAPK1IP1L, MCM7, MED28, SF3B3, TRAM2, XIAP, ZNF703

Weak evidence from PAR-CLIP, PMID 23592263 (166):
ACTR3B, MRE11, NPTXR, CNOT6L, RAPGEF1, BARHL1, CHST11, HPCAL1, KCTD15, LRP3, ERC1, RPL36, SLC22A23, CHRDL1, PPFIA3, YWHAE, FAM234A, CREB3L2, AQP2, BNC2, MRPL12, PPARA, PIM3, SUMO1, GNL1,
HACE1, MEX3A, GLYR1, NCKAP1, ILRUN, CXCL16, SYT7, GRWD1, SP2, ATAD5, ARHGEF6, ONECUT3, PABPC1L2B, PRP4K, PCBP1, ASTN2, TFAP2B, UBE4B, RNASEH2B, ARC, AMD1, RBM28, PDZD4, HAUS3, NECAB3,
PSME3, CNNM4, GABARAPL1, PACSIN1, AGO2, KMT2D, BTG2, CSTF2, ZNF619, HHIP, AFF2, ABCC5, CEP120, TACR3, VPS52, UBE2V1, PIN1, G3BP1, PABPC1L2A, PHYHIP, DCX, TNFRSF10B, TUBB2A, TP53, CALR,
KLK10, ARHGEF2, DPF1, FN3K, FBXO40, ZC3H12B, VPS37B, TSEN54, HAP1, PDE4A, TFDP1, CITED4, MLLT1, RANBP10, EPS15L1, RAB11B, FASTK, TM9SF1, GPR157, SHISA6, DLX6, LDOC1, MYBL1, ANKRD45, ICOSLG,
C10orf55, UPK2, PTP4A1, ARIH1, LENG8, SPRED1, RPH3AL, TMPRSS5, SAA1, REPIN1, ENTHD1, PEDS1, TRAF3, ENTPD7, HOXC4, KDM6B, VPS39, MYH14, PPM1L, IGF1R, PER3, FEM1A, CCL22, ZNF134, ZNF70,
MIMS1, SUMF2, ATP2A3, SEMA4G, ASPH, AMOTL2, IDH3A, GIGYF1, MCRIP1, KHSRP, NFAT5, PEDS1-UBE2V1, SLC26A9, TLE3, ZMAT5, SBK1, KCNK3, IQSEC2, NSMCE1, ARHGAP31, TNFRSF10D, NRG4, MSN, DUSP7, CDCP1,
WDTC1, SCD, PSMD11, CHST12, ZER1, TSPYL4, NACC1, NLGN2, B4GALT5, ZNF444, ELAVL3, GATA6, ISCA1, PTPRE, KIAA0513, ZNF561

Weak evidence from PAR-CLIP, PMID 24398324 (8):
- FRK (fyn related Src family tyrosine kinase)
- PCGF3 (polycomb group ring finger 3)
- ZBTB22 (zinc finger and BTB domain containing 22)
- HOXC6 (homeobox C6)
- IKBKG (inhibitor of nuclear factor kappa B kinase regulatory subunit gamma)
- PARP15 (poly(ADP-ribose) polymerase family member 15)
- CCDC88A (coiled-coil and HOOK domain protein 88A)
- RBPJL (recombination signal binding protein for immunoglobulin kappa J region like)

Weak evidence from PAR-CLIP, PMID 26701625 (72):
ADGRB2, ADGRL1, AKT1S1, ARHGAP39, BCL9L, BICDL1, CAPNS1, CASTOR2, CBX6, CD44, CFL1, CLU, CLUH, COL18A1, CSNK1D, EFNA1, ELFN2, FGF19, FGFR1, HDGF, HNRNPA0, HNRNPC, HNRNPU, HOXB6, ING4,
KDM2A, KMT2A, LASP1, LIMK1, LNX2, MAP2K3, MAP2K7, MDFI, MLF2, MTSS2, NCS1, NFIC, NPLOC4, NUDT3, PGAP4, PLD3, POLE3, POLR2E, PPP1R13L, PPP2R5D, PRSS8, PTPN6, REEP4, RHBDD1, RNH1,
SEC61A1, SELENON, SENP2, SETD1B, SETD5, SIN3A, SLC6A17, SLC7A5, SMC1A, SPSB1, SRD5A3, SRF, TFAP4, TM9SF4, TMEM54, TOR4A, TPI1, TUBB, UBL5, ZFP36, ZNF251, ZNF570

Weak evidence from PAR-CLIP, PMID 27292025 (13):
BCL2L11, CRK, GPRC5B, HCFC1, IGSF8, MICAL2, MORC4, PRR13, PSENEN, SFMBT2, SIGLEC10, STX3, YWHAB

microRNA: hsa-miR-6731-5p
